MNXR171554: aldehyde dehydrogenase [NAD(P)+]

Reaction: (2E,6E)-farnesal (MNXM1368735) + NADP(+) (MNXM5) + H2O (WATER) = 2 H(+) (MNXM1) + (2E,6E)-farnesoate (MNXM735429) + NADPH (MNXM738702)
Mass and charge balanced.
Compounds:
- (2E,6E)-farnesal (MNXM1368735; chebi:15894), C15H24O, charge 0, SMILES CC(C)=CCC/C(C)=C/CC/C(C)=C/C=O
- NADP(+) (MNXM5; chebi:58349), C21H25N7O17P3, charge -3, SMILES NC(=O)C1=CC=C[N+]([C@@H]2O[C@H](COP(=O)([O-])OP(=O)([O-])OC[C@H]3O[C@@H](N4C=NC5=C4N=CN=C5N)[C@H](OP(=O)([O-])[O-])[C@@H]3O)[C@@H](O)[C@H]2O)=C1
- H2O (WATER; mnx:WATER), H2O, charge 0, SMILES [H]O[H]
- H(+) (MNXM1; mnx:PROTON), H, charge 1, SMILES [H+]
- (2E,6E)-farnesoate (MNXM735429; chebi:83276), C15H23O2, charge -1, SMILES CC(C)=CCC/C(C)=C/CC/C(C)=C/C(=O)[O-]
- NADPH (MNXM738702; chebi:57783), C21H26N7O17P3, charge -4, SMILES NC(=O)C1=CN([C@@H]2O[C@H](COP(=O)([O-])OP(=O)([O-])OC[C@H]3O[C@@H](N4C=NC5=C4N=CN=C5N)[C@H](OP(=O)([O-])[O-])[C@@H]3O)[C@@H](O)[C@H]2O)C=CC1
EC numbers: 1.2.1.5 (aldehyde dehydrogenase [NAD(P)(+)])

The same reaction in each source database:
- Rhea 60736: (2E,6E)-farnesal + NADP(+) + H2O = (2E,6E)-farnesoate + NADPH + 2 H(+)
- ModelSEED rxn36330 (aldehyde dehydrogenase [NAD(P)+]; ALDEHYDE-DEHYDROGENASE-NADORNOP+-RXN.c.metaexp.2-TRANS6-TRANS-FARNESAL_CPD-12585_NADP_NADPH; ALDH; aldehyde:NAD(P)+ oxidoreductase): H2O + NADP + 2-trans,6-trans-Farnesal = NADPH + 2 H+ + Farnesoic acid
